Relations of Homo sapiens CHAC2 in Comparative Toxicogenomics Database, through Pathway Commons
Pathway Commons computed the links between genes from records about chemicals. Many just mean that two genes share a chemical or a treatment in the cited papers.

CHAC2 has its expression controlled by NOG [PMID 27188386]; PIK3CA [PMID 20453058].
CHAC2 has its state changed by OGA.
CHAC2 is affected by (-)-epigallocatechin 3-gallate [PMID 22079256]; 1,1,1-Trichloro-2-(o-chlorophenyl)-2-(p-chlorophenyl)ethane [PMID 19371625]; 17beta-estradiol [PMID 19167446, 31614463]; Enterolactone [PMID 19167446]; Lactic Acid [PMID 30851411]; Resveratrol [PMID 19167446]; aflatoxin B1 [PMID 27153756]; all-trans-retinoic acid [PMID 33167477]; avobenzone [PMID 31016361]; benzo[a]pyrene [PMID 19770486, 22316170]; bisphenol A [PMID 19371625, 30248606, 30816183, 32528016, 33221593, 33376534 and 1 more]; calcitriol [PMID 21592394]; cisplatin [PMID 27392435]; copper(II) sulfate [PMID 19549813]; coumestrol [PMID 19167446]; cyclosporin A [PMID 20106945, 21632981, 25562108]; cylindrospermopsin [PMID 24921660]; diethylstilbestrol [PMID 19371625]; dioxygen [PMID 26516004]; dorsomorphin [PMID 27188386]; doxorubicin [PMID 29803840]; entinostat [PMID 26272509, 27188386]; enzyme inhibitor [PMID 23301498]; ethyl methanesulfonate [PMID 23649840]; genistein [PMID 19371625].
CHAC2 is affected by ivermectin [PMID 32959892]; methylparaben [PMID 31745603]; nickel atom [PMID 24768652, 25583101]; niclosamide [PMID 36318118]; perfluorooctanoic acid [PMID 36326898]; picoxystrobin [PMID 33512557]; potassium chromate [PMID 22079256]; pyrimidifen [PMID 33512557]; quercetin [PMID 21632981]; quinolin-8-ol [PMID 21632981]; sodium arsenite [PMID 34032870]; sunitinib [PMID 31533062]; testosterone [PMID 21592394]; urethane [PMID 28818685]; valproic acid [PMID 23179753, 24383497, 24935251, 25192806, 25979313, 26272509 and 3 more]; vorinostat [PMID 27188386]; zearalenone [PMID 19371625].